Resistance to the p53-coactivator Zac1 and DNA damage in chicken horizontal progenitor cells
Adding another piece to the retinoblastoma puzzle. M K E Blixt, et al. Cell Death Dis. 2015 Oct;6(10):e1957. PMC5399180, F1

Resistance to the p53-coactivator Zac1 and DNA damage in chicken horizontal progenitor cells. Overexpression of mZac1 in the embryonic chicken retina induce p53-dependent upregulation of p21 which leads to arrest of the cell cycle and/or apoptosis in a majority of the retinal progenitor cells. The horizontal progenitor cells resist the overexpression of Zac1 and progress through the cell cycle. This deviating behaviour during their terminal mitosis may be another piece of the puzzle for understanding why certain retinal cells have a propensity for neoplastic transformation and form retinoblastoma. DDR, DNA damage response pathway; HPCs, horizontal progenitor cells; p53, tumour suppressor gene p53; p21, cyclin-dependent kinase inhibitor 1 (CIP1/warf1); RPCs, retinal progenitor cells. Apical (ventricular) and basal (vitreal) side of the retinal neuroepithelium
